Ligand: compound 13 [PMID: 17502136]
Type: synthetic organic

Targets:
fatty acid binding protein 3 [FABP3] (inhibitor, inhibition; pKi 8.4; human; PMID 17502136)
fatty acid binding protein 4 [FABP4] (inhibitor, inhibition; pKi 8.7; human; PMID 17502136)
fatty acid binding protein 5 [FABP5] (inhibitor, inhibition; pKi 8.7; human; PMID 17502136)